RHEA:34399: 9-cis-beta-carotene 9',10'-cleaving dioxygenase

Enzyme classification: EC 1.13.11.68, 9-cis-beta-carotene 9',10'-cleaving dioxygenase
Equation: 9-cis-beta-carotene + O2 = 9-cis-10'-apo-beta-carotenal + beta-ionone
Left side:
- 9-cis-beta-carotene [9-cis-β-carotene]: CHEBI:67188; formula C40H56, charge 0; SMILES CC1=C(/C=C/C(C)=C\C=C\C(C)=C\C=C\C=C(C)\C=C\C=C(C)\C=C\C2=C(C)CCCC2(C)C)C(C)(C)CCC1
- O2 [dioxygen]: CHEBI:15379; formula O2, charge 0; SMILES O=O
Right side:
- 9-cis-10'-apo-beta-carotenal [9-cis-10'-apo-β-carotenal]: CHEBI:67192; formula C27H36O, charge 0; SMILES CC1=C(/C=C/C(C)=C\C=C\C(C)=C\C=C\C=C(C)\C=C\C=O)C(C)(C)CCC1
- beta-ionone [β-ionone]: CHEBI:32325; formula C13H20O, charge 0; SMILES CC(=O)/C=C/C1=C(C)CCCC1(C)C
Reaction SMILES (left to right): CC1=C(/C=C/C(C)=C\C=C\C(C)=C\C=C\C=C(C)\C=C\C=C(C)\C=C\C2=C(C)CCCC2(C)C)C(C)(C)CCC1.O=O>>[H]C(=O)/C=C/C(C)=C/C=C/C=C(C)/C=C/C=C(C)\C=C\C1=C(C)CCCC1(C)C.CC(=O)/C=C/C1=C(C)CCCC1(C)C
Status: approved, chemically balanced.
Gene Ontology function: GO:0102395 9-cis-beta-carotene 9',10'-cleavage oxygenase activity
Cross-references: MetaCyc RXN-13642; KEGG R10557

Enzymes curated in Swiss-Prot (2 proteins, 2 organisms):
- Arabidopsis thaliana (Mouse-ear cress): CCD7, Carotenoid cleavage dioxygenase 7, chloroplastic (Q7XJM2; experimental; PMID:22422982)
- Oryza sativa subsp. japonica (Rice): CCD7, Carotenoid cleavage dioxygenase 7, chloroplastic (Q7XU29; experimental; PMID:22422982)

Literature: PMID:22422982, PMID:15268852
